MNXR113099: (+)-copalyl-diphosphate diphosphate-lyase (phyllocladan-16alpha-ol-forming)

Reaction: diphosphate (MNXM11) + Phyllocladan-16alpha-ol (MNXM731063) = (+)-copalyl diphosphate (MNXM738940) + H2O (WATER)
Mass and charge balanced.
Compounds:
- diphosphate (MNXM11; chebi:33019), HO7P2, charge -3, SMILES [H]OP(=O)([O-])OP(=O)([O-])[O-]
- Phyllocladan-16alpha-ol (MNXM731063; keggC:C19817), C20H34O, charge 0, SMILES CC1(C)CCC[C@@]2(C)[C@H]1CC[C@@]13C[C@@H](CC[C@@H]12)[C@](C)(O)C3
- (+)-copalyl diphosphate (MNXM738940; chebi:58635), C20H33O7P2, charge -3, SMILES C=C1CC[C@H]2C(C)(C)CCC[C@]2(C)[C@H]1CC/C(C)=C/COP(=O)([O-])OP(=O)([O-])[O-]
- H2O (WATER; mnx:WATER), H2O, charge 0, SMILES [H]O[H]
EC numbers: 4.2.3.45 (phyllocladan-16alpha-ol synthase)

The same reaction in each source database:
- KEGG R09686 ((+)-copalyl-diphosphate diphosphate-lyase (phyllocladan-16alpha-ol-forming)): Copalyl diphosphate + H2O <=> Phyllocladan-16alpha-ol + Diphosphate
- MetaCyc RXN-10775: (+)-copalyl diphosphate + H2O => ent-16-a-hydroxy-kaurene + diphosphate
- ModelSEED rxn16530 ((+)-copalyl-diphosphate diphosphate-lyase (phyllocladan-16alpha-ol-forming); PaDC1; R09686; phyllocladan-16alpha-ol synthase): H2O + Copalyl diphosphate = PPi + H+ + Phyllocladan-16alpha-ol
